Organism: Homo sapiens
Source: HGNC, mainclass

Members (23):
1. CIITA, NAIP, NLRC3, NLRC4, NLRC5, NLRP1, NLRP10, NLRP11, NLRP12, NLRP13, NLRP14, NLRP2, NLRP2B, NLRP3, NLRP4, NLRP5, NLRP6, NLRP7, NLRP8, NLRP9, NLRX1, NOD1, NOD2

Category: NLR family